HTR1E (5-hydroxytryptamine (serotonin) receptor 1E)
Signalling relations curated in SPIKE. Organism: Homo sapiens.

Member of: Rhodopsin-alpha (family)
Interacts with: PSMC4 (Y2H) [PMID 17145710, 17353931]; PSMC3 (Y2H) [PMID 17145710, 17353931]